A biochemical reaction

Equation:
GTP + alpha-D-Hexose 1-phosphate <=> Diphosphate + GDPhexose

Compounds:
  Diphosphate (C00013, H4P2O7)
  GTP (C00044, C10H16N5O14P3)
  alpha-D-Hexose 1-phosphate (C01171, C6H13O9P)
  GDPhexose (C01581, C16H25N5O16P2)

Substrate-product pairs:
  alpha-D-Hexose 1-phosphate / GDPhexose (RC00002)

The reaction described above: GTP:alpha-D-hexose-1-phosphate gluanylyltransferase
KEGG reaction R03318

Enzymes:
  nucleoside-triphosphate-aldose-1-phosphate nucleotidyltransferase (EC 2.7.7.28)
